AMP biosynthesis via de novo pathway in Sorghum bicolor (Sorghum) (Sorghum vulgare)

Class: Purine metabolism

Sub-pathway: AMP from IMP
Step 1 of 2: Adenylosuccinate synthetase 1, chloroplastic, gene PURA1 (Sb01g045540), UniProt C5WVW2, EC 6.3.4.4
  IMP + L-aspartate + GTP = N(6)-(1,2-dicarboxyethyl)-AMP + GDP + phosphate + 2 H(+) [RHEA:15753]
  Cofactors: Mg(2+)
  Location: Plastid, chloroplast
  Function: Plays an important role in the de novo pathway and in the salvage pathway of purine nucleotide biosynthesis. Catalyzes the first committed step in the biosynthesis of AMP from IMP (By similarity).
  Evidence for the pathway: by sequence model
Step 1 of 2: Adenylosuccinate synthetase 2, chloroplastic, gene PURA2 (Sb01g011080), UniProt C5WNV2, EC 6.3.4.4
  IMP + L-aspartate + GTP = N(6)-(1,2-dicarboxyethyl)-AMP + GDP + phosphate + 2 H(+) [RHEA:15753]
  Cofactors: Mg(2+)
  Location: Plastid, chloroplast
  Evidence for the pathway: by sequence model
